rio1
Archaeoglobus fulgidus, iPTMnet

Note: the organism is that of the substrates

Substrates (phosphorylation sites) (1):
- rio1: S108 (UniProt); PMID 16008568
